COX reactions

Organism: Homo sapiens
Source: Reactome R-HSA-140180; GO: prostanoid metabolic process (GO:0006692)

Parent pathway: Phase I - Functionalization of compounds

Arachidonic acid (AA) is a 20 carbon unsaturated fatty acid which is present in the lipid bilayer of all mammalian cells. AA is released from the membrane by phospholipases, thus making it available for conversion to bioactive lipids. The cyclooxygenase pathway is one of three pathways (the others being lipoxygenase and P450 monooxygenase pathways) that perform this conversion.\n\nThe enzyme that acts in the cyclooxygenase pathway is called cyclooxygenase (COX) or prostaglandin H synthase (PGHS). PGHS exhibits a dual catalytic activity, a cyclooxygenase and a peroxidase. The cyclooxygenase catalyzes the initial conversion of AA to an intermediate, prostaglandin G2 (PGG2) whilst the peroxidase converts PGG2 to prostaglandin H2 (PGH2) via a two-electron reduction. PGH2 is the intermediate for products that play critical roles in immune function regulation, kidney development and mucosal integrity of the GI tract.\n\nPGHS exists in two isoforms, 1 and 2 and both forms can perform the above reactions. Form 1 is constitutively expressed in most tissues and is involved in performing normal physiological functions. Form 2, in contrast, is inducible and is involved in critical steps of rheumatic disease, inflammation and tumorigenesis.
PMID: 10966456

Steps in order:

Reaction 1: Arachidonate oxidised to PGG2
Prostaglandin G/H synthase PTGS1 exhibits a dual catalytic activity, a cyclooxygenase and a peroxidase. The cyclooxygenase function catalyzes the initial conversion of arachidonate to an intermediate, prostaglandin G2 (PGG2) (Hamberg et al. 1974, Nugteren 1973).
2 O2 + AA → PGG2
Compartment: endoplasmic reticulum lumen
Enzyme or catalyst: PTGS1 dimer [endoplasmic reticulum membrane], prostaglandin-endoperoxide synthase activity (EC 1.14.99.1)
Where:
  AA = arachidonate
  PGG2 = prostaglandin G2(1-)
  PTGS1 dimer = complex of heme b, 2 PTGS1
PMID: 4521806, 4776443
Follows, from another pathway: PLA2G4A (cPLA2) hydrolyzes phosphatidylcholine (in Arachidonate metabolism)
Next: step 2

Reaction 2: PGG2 is reduced to PGH2 by PTGS1
Prostaglandin G/H synthase 1 (PTGS1) exhibits a dual catalytic activity, a cyclooxygenase and a peroxidase. The peroxidase function converts prostaglandin G2 (PGG2) to prostaglandin H2 (PGH2) via a two-electron reduction (Hamberg et al. 1973, Hla & Neilson 1992, Swinney et al. 1997, Barnett et al. 1994).
PGG2 + AH2 → H2O + PGH2 + A
Compartment: endoplasmic reticulum lumen
Enzyme or catalyst: PTGS1 dimer [endoplasmic reticulum membrane], peroxidase activity (EC 1.11.1.7)
Where:
  AH2 = hydrogen donor
  PGH2 = prostaglandin H2(1-)
  A = hydrogen acceptor
PMID: 9139685, 1380156, 4514999, 7947975
Leads on, in another pathway, to: TBXAS1 isomerises PGH2 to TXA2 (in Synthesis of Prostaglandins (PG) and Thromboxanes (TX)); PTGIS, CYP8A1 isomerise PGH2 to PGI2 (in Synthesis of Prostaglandins (PG) and Thromboxanes (TX)); PGH2 diffuses from the endoplasmic reticulum lumen to the cytosol (in Synthesis of Prostaglandins (PG) and Thromboxanes (TX)); PGH2 is degraded to 12S-HHT and MDA by TBXAS1 (in Synthesis of Prostaglandins (PG) and Thromboxanes (TX)); PGH2 is isomerised to PGD2 by PTGDS (in Synthesis of Prostaglandins (PG) and Thromboxanes (TX))

Participating genes (1): PTGS1